Apelin (gene APLN, UniProt Q9ULZ1, HMDBP12613); also called APJ endogenous ligand

Organism: Homo sapiens
Specific function: Endogenous ligand for the apelin receptor (APLNR) (PubMed:10525157). Drives internalization of the apelin receptor (By similarity). Apelin-36 dissociates more hardly than (pyroglu)apelin-13 from APLNR (By similarity). Hormone involved in the regulation of cardiac precursor cell movements during gastrulation and heart morphogenesis (By similarity). Has an inhibitory effect on cytokine production in response to T-cell receptor/CD3 cross-linking; the oral intake of apelin in the colostrum and the milk might therefore modulate immune responses in neonates (By similarity). Plays a role in early coronary blood vessels formation (By similarity). Mediates myocardial contractility in an ERK1/2-dependent manner (By similarity). May also have a role in the central control of body fluid homeostasis by influencing vasopressin release and drinking behavior (By similarity).(Microbial infection) Endogenous ligand for the apelin receptor (APLNR), an alternative coreceptor with CD4 for HIV-1 infection (PubMed:11090199). Inhibits HIV-1 entry in cells coexpressing CD4 and APLNR (PubMed:11090199). Apelin-36 has a greater inhibitory activity on HIV infection than other synthetic apelin derivatives (PubMed:11090199).
Domains: Apelin (PF15360)

Pathways:
Apelin signaling pathway (map04371); Neuroactive ligand-receptor interaction (map04080)

Associated metabolites:
Apelin

Gene Ontology:
Biological process: drinking behavior; positive regulation of phosphorylation; negative regulation of gene expression; regulation of respiratory gaseous exchange; apelin receptor signaling pathway; coronary vasculature development; negative regulation of fibroblast growth factor receptor signaling pathway; negative regulation of vascular associated smooth muscle cell proliferation; negative regulation of vasoconstriction; positive regulation of corticotropin secretion; positive regulation of corticotropin-releasing hormone secretion; positive regulation of G protein-coupled receptor internalization; positive regulation of heat generation; positive regulation of pri-miRNA transcription by RNA polymerase II; positive regulation of vascular endothelial cell proliferation; lactation; viral reproduction; angiogenesis; signal transduction; positive regulation of heart contraction; regulation of the force of heart contraction; immune response; gastrulation; G-protein coupled receptor signaling pathway; negative regulation of blood pressure
Cellular component: extracellular space; perinuclear region of cytoplasm; extracellular region
Molecular function: receptor binding; identical protein binding; apelin receptor binding; hormone activity

References:
PMID 15489334, PMID 15772651, PMID 9792798, PMID 10525157, PMID 10617103, PMID 11090199